Pathway figure: Anrep effect requires transactivation of the epidermal growth factor receptor
Paper: The Anrep effect requires transactivation of the epidermal growth factor receptor. María C Villa-Abrille, et al. J Physiol. 2010 May 1;588(Pt 9):1579-1590. PMC2876811, F9

Caption: Stretch and/or angiotensin II (Ang II) through AT1 receptor stimulation triggers the release/formation of endothelin (ET). NADPH oxidase-generated reactive oxygen species (ROS) probably play a significant role in this step of the signalling cascade. ET activates the ETA receptor and induces epidermal growth factor receptor (EGFR) transactivation. The communication between the ETA receptor and the EGFR involves matrix metalloprotease (MMP) activation and possibly the ROS-sensitive Src kinase. EGFR activation triggers an intracellular signalling pathway that leads to mKATP channel opening increasing ROS production and release through the mitochondrial permeability transition pore (MPTP). This causes ERK1/2 activation and NHE-1 phosphorylation at Ser703, increasing NHE-1 activity and intracellular Na+ concentration that favours intracellular Ca2+ accumulation through the Na+/Ca2+ exchanger (NCX). The increase in ROS production can also contribute to the increase in intracellular Ca2+ through a direct stimulatory effect on the NCX () and by increasing action potential duration ().
